Type: synthetic organic

Targets:
- carbonic anhydrase 1 [CA1] (inhibitor, inhibition; pKi 6.8; human; PMID 41150938)
- carbonic anhydrase 12 [CA12] (inhibitor, inhibition; pKi 8.1; human; PMID 41150938)
- carbonic anhydrase 2 [CA2] (inhibitor, inhibition; pKi 8.1; human; PMID 41150938)
- carbonic anhydrase 9 [CA9] (inhibitor, inhibition; pKi 7.5; human; PMID 41150938)
- histone deacetylase 3 [HDAC3] (inhibitor, inhibition; pIC50 6.7; human; PMID 41150938)
- histone deacetylase 8 [HDAC8] (inhibitor, inhibition; pIC50 5.4; human; PMID 41150938)

Ligand: compound 11 [PMID: 41150938]